# RUNX2 (RUNX family transcription factor 2) (part 2 of 2)

Organism: Homo sapiens
Source: CollecTRI2
Regulator class: DNA-binding transcription factor
Content: signed links from curated resources and from text mining of abstracts (ExTRI2); counts in brackets are statements of an increase or a decrease

Activated targets, continued:
- VEGFA: ExTRI2, TRRUST, SIGNOR, GEREDB, NTNU Curated (31 up, 2 down); PMID 19509297, 22641097, 19915614, 15107836, 16166639, 21793044, 22351759, 22828990 and 14 more
- VEGFC: ExTRI2, TRRUST, SIGNOR (4 up, 0 down); PMID 22641097
- VIM (vimentin): ExTRI2 (2 up, 0 down); PMID 28125091, 31109257, 22151997
- WDR72: ExTRI2; PMID 31336344
- WIF1: ExTRI2 (3 up, 0 down); PMID 27061521
- WNT10A: ExTRI2; PMID 16813524
- WNT10B: ExTRI2 (2 up, 0 down); PMID 34101902, 28864530, 16813524, 30445456
- YAP1: ExTRI2; PMID 25261601, 34160112
- ZFP64: ExTRI2, NTNU Curated (2 up, 0 down); PMID 18430783
- ZNF354C: ExTRI2; PMID 16415564

Repressed targets (91):
- GDF10 (growth differentiation factor 10): ExTRI2, NTNU Curated (0 up, 9 down); PMID 22537242
- HBEGF (heparin binding EGF like growth factor): ExTRI2, NTNU Curated (0 up, 5 down); PMID 24136232
- TNFAIP6 (TNF alpha induced protein 6): ExTRI2, NTNU Curated (0 up, 3 down); PMID 22713854
- SIRT6 (sirtuin 6): ExTRI2 (0 up, 2 down); PMID 25808624
- CTSK (cathepsin K): ExTRI2 (1 up, 1 down); PMID 38218304, 27509906
- CDKN2A (cyclin dependent kinase inhibitor 2A): ExTRI2 (2 up, 1 down); PMID 18077419
- IGFBP2 (insulin like growth factor binding protein 2): ExTRI2 (0 up, 2 down); PMID 29875795
- PMAIP1 (phorbol-12-myristate-13-acetate-induced protein 1): ExTRI2 (0 up, 2 down); PMID 29620279, 27551445
- HTRA1 (HtrA serine peptidase 1): ExTRI2 (3 up, 1 down); PMID 31703162, 32324256
- PDHA1 (pyruvate dehydrogenase E1 subunit alpha 1): ExTRI2; PMID 25808624
- SATB2 (SATB homeobox 2): ExTRI2 (2 up, 3 down); PMID 26785690, 20980664, 34109987, 25818585
- NOTCH2 (notch receptor 2): ExTRI2; PMID 27102824
- ACTA2 (actin alpha 2, smooth muscle): ExTRI2 (0 up, 2 down); PMID 23639629
- LPL (lipoprotein lipase): ExTRI2 (0 up, 3 down); PMID 26743583, 16969589, 18844059
- TGFB1 (transforming growth factor beta 1): ExTRI2 (1 up, 2 down); PMID 16813524, 34907087
- CCNE1 (cyclin E1): NTNU Curated; PMID 14500368
- OSR1 (odd-skipped related transcription factor 1): ExTRI2, NTNU Curated (0 up, 2 down); PMID 18804520
- GPC6 (glypican 6): ExTRI2; PMID 19259985
- CDH1 (cadherin 1): ExTRI2 (2 up, 4 down); PMID 33763807, 29416798, 26320173, 22151997, 21885439
- BMP4 (bone morphogenetic protein 4): ExTRI2 (1 up, 1 down); PMID 16813524, 35619284
- TERT (telomerase reverse transcriptase): ExTRI2, NTNU Curated (0 up, 3 down); PMID 17352650
- CEBPD (CCAAT enhancer binding protein delta): ExTRI2, GEREDB, NTNU Curated (3 up, 3 down); PMID 19179305, 10801838
- AXIN2 (axin 2): ExTRI2, GEREDB, NTNU Curated (1 up, 9 down); PMID 19585539, 23300083, 29437780
- DDX5 (DEAD-box helicase 5): ExTRI2; PMID 17960593
- CHRDL1 (chordin like 1): ExTRI2 (0 up, 2 down); PMID 35619284
- VDR (vitamin D receptor): ExTRI2 (1 up, 1 down); PMID 18162513, 35461467
- CEBPA (CCAAT enhancer binding protein alpha): ExTRI2, GEREDB, NTNU Curated (0 up, 3 down); PMID 19179305, 22095691
- TNFRSF11B (TNF receptor superfamily member 11b): ExTRI2 (6 up, 7 down); PMID 11451955, 10833509, 29356961, 18438928, 32324256, 12697767, 14962990, 25701138 and 5 more
- SMURF2 (SMAD specific E3 ubiquitin protein ligase 2): ExTRI2; PMID 16373342
- ATG5 (autophagy related 5): ExTRI2; PMID 35170378
- FGF10 (fibroblast growth factor 10): ExTRI2, NTNU Curated (2 up, 1 down); PMID 22972545, 25916343
- CCN2 (cellular communication network factor 2): ExTRI2, NTNU Curated (1 up, 7 down); PMID 21986102, 15981023, 18319563
- MLIP (muscular LMNA interacting protein): ExTRI2; PMID 12391164
- PLCB4 (phospholipase C beta 4): ExTRI2; PMID 34899595
- HAND2 (heart and neural crest derivatives expressed 2): ExTRI2; PMID 19144722
- CD24 (CD24 molecule): ExTRI2; PMID 32642297
- MPO (myeloperoxidase): ExTRI2, NTNU Curated (0 up, 2 down); PMID 19179305
- PTEN (phosphatase and tensin homolog): ExTRI2; PMID 32939872
- CSF1R (colony stimulating factor 1 receptor): ExTRI2, NTNU Curated (0 up, 2 down); PMID 19179305
- LXN (latexin): ExTRI2; PMID 19059214
- MGP (matrix Gla protein): ExTRI2, GEREDB, NTNU Curated (2 up, 1 down); PMID 19896523, 19306294
- CLC (Charcot-Leyden crystal galectin): ExTRI2, NTNU Curated; PMID 11441910
- MYOD1 (myogenic differentiation 1): ExTRI2 (0 up, 2 down); PMID 15475005, 11073979
- NOLC1 (nucleolar and coiled-body phosphoprotein 1): ExTRI2; PMID 33767130
- NOTUM (notum, palmitoleoyl-protein carboxylesterase): ExTRI2 (1 up, 1 down); PMID 32569388
- GFI1 (growth factor independent 1 transcriptional repressor): ExTRI2, GEREDB, NTNU Curated (0 up, 3 down); PMID 19179305
- ESR1 (estrogen receptor 1): ExTRI2, HTRI, TRRUST, TFactS, NTNU Curated, DoRothEA_A (1 up, 4 down); PMID 17350616, 34743989, 35270044, 19632824
- DLK1 (delta like non-canonical Notch ligand 1): ExTRI2 (1 up, 1 down); PMID 32559818
- CASP3 (caspase 3): ExTRI2; PMID 29129496
- MEF2C (myocyte enhancer factor 2C): ExTRI2; PMID 38045385
- SPOCK1 (SPARC (osteonectin), cwcv and kazal like domains proteoglycan 1): GEREDB; PMID 18313048
- SMAD3 (SMAD family member 3): ExTRI2; PMID 23639629
- NR2F2 (nuclear receptor subfamily 2 group F member 2): NTNU Curated (0 up, 2 down); PMID 22493443
- SOX2 (SRY-box transcription factor 2): ExTRI2; PMID 24719354
- CTNNB1 (catenin beta 1): ExTRI2 (1 up, 1 down); PMID 27083516, 18331818, 30365100
- SLC27A5 (solute carrier family 27 member 5): ExTRI2; PMID 37957540
- AMELX (amelogenin X-linked): ExTRI2 (0 up, 2 down); PMID 25739055, 22243224, 29941908
- MIR31 (microRNA 31): ExTRI2 (0 up, 3 down); PMID 34109987, 23517179, 30506733
- CDKN1A (cyclin dependent kinase inhibitor 1A): ExTRI2, GEREDB, NTNU Curated (3 up, 16 down); PMID 19179305, 12391164, 15107836, 17438369, 21913213, 27551445, 18077419, 24677094
- RELA (RELA proto-oncogene, NF-kB subunit): ExTRI2; PMID 26877865
- PPARG (peroxisome proliferator activated receptor gamma): ExTRI2 (0 up, 2 down); PMID 26743583, 16969589, 22539994
- MAPT (microtubule associated protein tau): ExTRI2 (0 up, 2 down); PMID 25707508
- SLC5A5 (solute carrier family 5 member 5): ExTRI2 (1 up, 1 down); PMID 35267576, 20375239
- DSPP (dentin sialophosphoprotein): ExTRI2, TFactS, NTNU Curated (11 up, 7 down); PMID 20843790, 21677079, 12489178, 15980071, 17533724, 25369078, 31374250, 12640733 and 2 more
- TGFBR2 (transforming growth factor beta receptor 2): ExTRI2 (0 up, 3 down); PMID 33842584
- ENAM (enamelin): ExTRI2 (0 up, 2 down); PMID 25739055, 29941908, 22243224
- DCN (decorin): ExTRI2; PMID 29581460
- ANPEP (alanyl aminopeptidase, membrane): ExTRI2; PMID 33971184
- BBC3 (BCL2 binding component 3): ExTRI2; PMID 27551445
- NOTCH1 (notch receptor 1): ExTRI2 (0 up, 2 down); PMID 20740684
- BECN1 (beclin 1): ExTRI2; PMID 35170378
- ADAM17 (ADAM metallopeptidase domain 17): ExTRI2 (0 up, 2 down); PMID 29923217
- TGFB3 (transforming growth factor beta 3): ExTRI2; PMID 29227539
- INS (insulin): GEREDB; PMID 15368363
- MIR203A (microRNA 203a): ExTRI2; PMID 30324718
- TP73 (tumor protein p73): ExTRI2; PMID 32773110
- NES (nestin): ExTRI2; PMID 18974605, 25707508
- TP53 (tumor protein p53): ExTRI2 (3 up, 4 down); PMID 28671946, 29129496, 23618908, 34638677, 24898411
- TRAM2 (translocation associated membrane protein 2): ExTRI2, GEREDB; PMID 17486635
- RUNX1T1 (RUNX1 partner transcriptional co-repressor 1): ExTRI2; PMID 10521447
- MAP1LC3A (microtubule associated protein 1 light chain 3 alpha): ExTRI2; PMID 35170378
- IL6 (interleukin 6): ExTRI2; PMID 38068903
- MYOG (myogenin): ExTRI2; PMID 15475005
- RUNX1 (RUNX family transcription factor 1): ExTRI2, NTNU Curated (0 up, 5 down); PMID 22713854, 15355562
- BGN (biglycan): ExTRI2; PMID 29581460
- ESR2 (estrogen receptor 2): ExTRI2; PMID 19632824
- SMAD6 (SMAD family member 6): ExTRI2, TFactS (3 up, 1 down); PMID 17215250, 29620201
- FSHB (follicle stimulating hormone subunit beta): GEREDB, NTNU Curated (0 up, 2 down); PMID 20357224
- FOXA1 (forkhead box A1): ExTRI2; PMID 25261601
- NUP62 (nucleoporin 62): ExTRI2; PMID 35170378
- TSHR (thyroid stimulating hormone receptor): ExTRI2, GEREDB (0 up, 2 down); PMID 18381576

Targets with no sign in the literature, given a positive sign by the database's default rules (96):
- ADAMTS4 (ADAM metallopeptidase with thrombospondin type 1 motif 4): ExTRI2; PMID 24655370, 26816250, 16677612
- ADGRG2 (adhesion G protein-coupled receptor G2): ExTRI2, NTNU Curated; PMID 18625716
- BCL2L1 (BCL2 like 1): ExTRI2; PMID 36510562, 29170477
- BIRC3 (baculoviral IAP repeat containing 3): ExTRI2; PMID 24349465
- BIRC5 (baculoviral IAP repeat containing 5): NTNU Curated; PMID 19949374
- BMP1 (bone morphogenetic protein 1): ExTRI2; PMID 28300755
- CCNA1 (cyclin A1): ExTRI2; PMID 24862038
- CDH6 (cadherin 6): ExTRI2; PMID 24069422
- CORO1A (coronin 1A): ExTRI2; PMID 30256410
- CRABP2 (cellular retinoic acid binding protein 2): ExTRI2; PMID 24655370
- CSN2 (casein beta): ExTRI2, NTNU Curated; PMID 15798204, 16052475
- CST7 (cystatin F): ExTRI2; PMID 22389001
- CXCL12 (C-X-C motif chemokine ligand 12): ExTRI2; PMID 22389001
- CYP39A1 (cytochrome P450 family 39 subfamily A member 1): ExTRI2; PMID 19342447
- CYP51A1 (cytochrome P450 family 51 subfamily A member 1): ExTRI2, NTNU Curated; PMID 19342447
- DHCR7 (7-dehydrocholesterol reductase): ExTRI2, NTNU Curated; PMID 19342447
- DPF2 (double PHD fingers 2): ExTRI2; PMID 35046892
- EZH2 (enhancer of zeste 2 polycomb repressive complex 2 subunit): ExTRI2; PMID 24655370
- FGF1 (fibroblast growth factor 1): ExTRI2; PMID 28300755
- FGF12 (fibroblast growth factor 12): ExTRI2; PMID 28300755
- FGFR1 (fibroblast growth factor receptor 1): ExTRI2; PMID 34101902
- FYN (FYN proto-oncogene, Src family tyrosine kinase): ExTRI2; PMID 28125091
- GAD1 (glutamate decarboxylase 1): ExTRI2; PMID 22457755
- GDF2 (growth differentiation factor 2): ExTRI2; PMID 24342325
- GDNF (glial cell derived neurotrophic factor): ExTRI2; PMID 18331818
- GNA13 (G protein subunit alpha 13): ExTRI2, NTNU Curated; PMID 18625716
- GNAS (GNAS complex locus): ExTRI2, NTNU Curated; PMID 16442859
- H19 (H19 imprinted maternally expressed transcript): ExTRI2; PMID 35410483
- HS6ST1 (heparan sulfate 6-O-sulfotransferase 1): ExTRI2; PMID 19259985
- IKZF1 (IKAROS family zinc finger 1): ExTRI2; PMID 24586197
- IL1B (interleukin 1 beta): GEREDB; PMID 16549373
- IRF7 (interferon regulatory factor 7): ExTRI2; PMID 27149837
- ITGA5 (integrin subunit alpha 5): ExTRI2; PMID 27317874
- ITGB4 (integrin subunit beta 4): ExTRI2; PMID 28300755
- KISS1R (KISS1 receptor): ExTRI2, NTNU Curated; PMID 18625716
- KIT (KIT proto-oncogene, receptor tyrosine kinase): ExTRI2; PMID 30079129
- KLK2 (kallikrein related peptidase 2): ExTRI2; PMID 22187159
- KLK7 (kallikrein related peptidase 7): ExTRI2; PMID 28300755
- KLK8 (kallikrein related peptidase 8): ExTRI2; PMID 33841161
- KMT2A (lysine methyltransferase 2A): ExTRI2; PMID 33555272
- LEP (leptin): ExTRI2; PMID 26071405
- LNX2 (ligand of numb-protein X 2): ExTRI2; PMID 17486635
- LOX (lysyl oxidase): ExTRI2; PMID 35441354, 24006258
- LPAR4 (lysophosphatidic acid receptor 4): ExTRI2, NTNU Curated; PMID 18625716
- LSS (lanosterol synthase): ExTRI2; PMID 19342447, 30585266
- MCL1 (MCL1 apoptosis regulator, BCL2 family member): ExTRI2; PMID 36510562
- MIR34C (microRNA 34c): ExTRI2; PMID 23720736
- MMP11 (matrix metallopeptidase 11): ExTRI2; PMID 28125091
- MMP14 (matrix metallopeptidase 14): NTNU Curated; PMID 14667142
- MMP28 (matrix metallopeptidase 28): ExTRI2; PMID 28300755
- MSN (moesin): ExTRI2; PMID 37446127
- MYB (MYB proto-oncogene, transcription factor): ExTRI2; PMID 24862038
- NCOR1 (nuclear receptor corepressor 1): ExTRI2; PMID 22539994
- NDST1 (N-deacetylase and N-sulfotransferase 1): ExTRI2; PMID 19259985
- NDST2 (N-deacetylase and N-sulfotransferase 2): ExTRI2; PMID 19259985
- NDST3 (N-deacetylase and N-sulfotransferase 3): ExTRI2; PMID 19259985
- NFIC (nuclear factor I C): ExTRI2; PMID 30091046, 24801901
- NFKB1 (nuclear factor kappa B subunit 1): ExTRI2; PMID 31784454
- NKX3-1 (NK3 homeobox 1): ExTRI2; PMID 24648349
- OGN (osteoglycin): ExTRI2; PMID 15496828
- OSBPL8 (oxysterol binding protein like 8): ExTRI2; PMID 15252151
- OSR2 (odd-skipped related transciption factor 2): ExTRI2, NTNU Curated; PMID 22542937
- OSTN (osteocrin): ExTRI2; PMID 14523025
- PCP4 (Purkinje cell protein 4): ExTRI2; PMID 32569388
- PHF10 (PHD finger protein 10): ExTRI2; PMID 35046892
- PLAU (plasminogen activator, urokinase): TRRUST; PMID 18331818
- PPARA (peroxisome proliferator activated receptor alpha): ExTRI2; PMID 35534547
- PRL (prolactin): ExTRI2; PMID 9933479
- PTGDR (prostaglandin D2 receptor): ExTRI2; PMID 33566427
- PTH (parathyroid hormone): TRRUST; PMID 11814673
- PTK2 (protein tyrosine kinase 2): ExTRI2; PMID 28125091, 22158627
- RAB11A (RAB11A, member RAS oncogene family): ExTRI2; PMID 35932574
- RAB11B (RAB11B, member RAS oncogene family): ExTRI2; PMID 35932574
- RARA (retinoic acid receptor alpha): ExTRI2, GEREDB; PMID 1661301, 1317749
- RET (ret proto-oncogene): ExTRI2; PMID 27102439
- REXO2 (RNA exonuclease 2): ExTRI2; PMID 24862038
- RGS16 (regulator of G protein signaling 16): ExTRI2; PMID 18625716
- RGS4 (regulator of G protein signaling 4): ExTRI2; PMID 18625716
- RGS5 (regulator of G protein signaling 5): ExTRI2; PMID 18625716
- SFPQ (splicing factor proline and glutamine rich): ExTRI2; PMID 36915153
- SFRP2 (secreted frizzled related protein 2): ExTRI2; PMID 32569388
- SLC37A2 (solute carrier family 37 member 2): ExTRI2; PMID 28412963
- SLPI (secretory leukocyte peptidase inhibitor): NTNU Curated; PMID 23287548
- SMARCA4 (SWI/SNF related BAF chromatin remodeling complex subunit ATPase 4): ExTRI2; PMID 28300755
- SOD2 (superoxide dismutase 2): ExTRI2; PMID 35534547
- SRSF1 (serine and arginine rich splicing factor 1): ExTRI2; PMID 34170441
- STAT4 (signal transducer and activator of transcription 4): ExTRI2; PMID 28300755
- SUPT3H (SPT3 homolog, SAGA and STAGA complex component): ExTRI2; PMID 25120271
- SYT17 (synaptotagmin 17): ExTRI2; PMID 34861480
- THBS4 (thrombospondin 4): ExTRI2; PMID 26816250
- TLN1 (talin 1): ExTRI2; PMID 22158627
- TMEM119 (transmembrane protein 119): ExTRI2; PMID 22579779
- TNFRSF12A (TNF receptor superfamily member 12A): ExTRI2; PMID 17486635
- TNFRSF19 (TNF receptor superfamily member 19): ExTRI2; PMID 24655370
- TRPS1 (transcriptional repressor GATA binding 1): ExTRI2; PMID 22544738
- UMOD (uromodulin): ExTRI2; PMID 24594405
